Col2a1
Organism: Mus musculus
Protein name: Collagen alpha-1(II) chain

Receptors in cell-cell communication lists:
Ddr1 (Epithelial discoidin domain-containing receptor 1): listed by Baccin 2020, Cain 2020, ConnectomeDB2025, LIANA mouse consensus, NicheNet v1, OmniPath ligrecextra, Skelly 2018; inferred from the human pair; predicted; ecm ligand; curators' verdict: correct; PMID 9659900, 16626936, 21421911
Itga2b (Integrin alpha-IIb): listed by Cain 2020, CellTalkDB, Ding 2016, LIANA mouse consensus, NicheNet v1, OmniPath ligrecextra, Skelly 2018; predicted; stimulation; PMID 7520045, 10772239
Itga1 (Integrin alpha-1): listed by Cain 2020, CellTalkDB, ConnectomeDB2025, NicheNet v1, OmniPath ligrecextra, Skelly 2018; inferred from the human pair; stimulation; PMID 10986291, 16043429, 32196115
Itga2 (Integrin alpha-2): listed by Cain 2020, CellTalkDB, ConnectomeDB2025, NicheNet v1, OmniPath ligrecextra, Skelly 2018; inferred from the human pair; stimulation; PMID 10986291, 10713152, 16043429, 7520045, 7688313, 23922814
Mag (Myelin-associated glycoprotein): listed by Baccin 2020, CellTalkDB, LIANA mouse consensus, NicheNet v1, OmniPath ligrecextra, Skelly 2018; predicted; ecm ligand; curators' verdict: correct; PMID 2446864
Itgb1 (Integrin beta-1): listed by Cain 2020, ConnectomeDB2025, NicheNet v1, OmniPath ligrecextra, Skelly 2018; inferred from the human pair; stimulation; PMID 30854241, 7520045, 9685391, 7688313
Itga10: listed by Cain 2020, ConnectomeDB2025, NicheNet v1, Skelly 2018; inferred from the human pair; PMID 9685391
Sdc1 (Syndecan-1): listed by CellChatDB v2, LIANA mouse consensus, NicheNet v1, OmniPath ligrecextra; COLLAGEN signalling; ecm-receptor; KEGG: mmu04512; stimulation
Cd44 (CD44 antigen): listed by CellChatDB v2, LIANA mouse consensus, NicheNet v1; COLLAGEN signalling; ecm-receptor; KEGG: mmu04512
Gp6 (Platelet glycoprotein VI): listed by CellChatDB v2, LIANA mouse consensus, NicheNet v1; COLLAGEN signalling; ecm-receptor; KEGG: mmu04512
Tnfrsf10b (Tumor necrosis factor receptor superfamily member 10B): listed by Baccin 2020, LIANA mouse consensus, OmniPath ligrecextra; ecm ligand; curators' verdict: incorrect; PMID 9811967, 16189514
Itga1+Itgb1: listed by CellChatDB v2, LIANA mouse consensus; COLLAGEN signalling; ecm-receptor; KEGG: mmu04512
Itga10+Itgb1: listed by CellChatDB v2, LIANA mouse consensus; COLLAGEN signalling; ecm-receptor; KEGG: mmu04512
Itga11+Itgb1: listed by CellChatDB v2, LIANA mouse consensus; COLLAGEN signalling; ecm-receptor; KEGG: mmu04512
Itga2+Itgb1: listed by CellChatDB v2, LIANA mouse consensus; COLLAGEN signalling; ecm-receptor; KEGG: mmu04512
Itga3+Itgb1: listed by CellChatDB v2, LIANA mouse consensus; COLLAGEN signalling; ecm-receptor; KEGG: mmu04512
Itga9+Itgb1: listed by CellChatDB v2, LIANA mouse consensus; COLLAGEN signalling; ecm-receptor; KEGG: mmu04512
Itgav (Integrin alpha-V): listed by CellTalkDB, NicheNet v1; PMID 9685391
Itgav+Itgb8: listed by CellChatDB v2, LIANA mouse consensus; COLLAGEN signalling; ecm-receptor; KEGG: mmu04512
Sdc4 (Syndecan-4): listed by CellChatDB v2, OmniPath ligrecextra; COLLAGEN signalling; ecm-receptor; KEGG: mmu04512; stimulation
A2APM2: listed by OmniPath ligrecextra; stimulation
Ddr2 (Discoidin domain-containing receptor 2): listed by ConnectomeDB2025; inferred from the human pair; PMID 15544808, 17703188, 9659900
E9PXZ3: listed by OmniPath ligrecextra; stimulation; PMID 9685391
Itga11 (Integrin alpha-11): listed by NicheNet v1
Itga3 (Integrin alpha-3): listed by NicheNet v1
Itga9 (Integrin alpha-9): listed by NicheNet v1
Itgb8 (Integrin beta-8): listed by NicheNet v1
Mtag2: listed by Cain 2020
Or1e1: listed by Skelly 2018
Oscar (Osteoclast-associated immunoglobulin-like receptor): listed by ConnectomeDB2025; inferred from the human pair; PMID 21841309
Q7TRX9: listed by OmniPath ligrecextra
Q8VGI2: listed by OmniPath ligrecextra